# NSE5

Organism: Saccharomyces cerevisiae S288C
Source: Gene Ontology annotations (SGD)

Repressed targets (1):
- S000217717: target of ATPase inhibitor activity, direct assay, PMID 34191293

Targets with no stated sign (2):
- YKU70 (S000004897), ATP-dependent DNA helicase YKU70: target of SUMO transferase activity, direct assay, PMID 15738391
- SMC5 (S000005394), DNA repair ATPase SMC5: target of SUMO transferase activity, direct assay, PMID 15738391

Regulator gene: S000004485, Smc5-Smc6 complex subunit NSE5
